C1c-C2b:C1b-*:C6a+N1a-C6a+N2a; N1a-N2a:*-*:C1c-C2b
KEGG reaction class RC03095 (atom-type changes at the reaction centre, the different atoms and the matched atoms)

## Substrate-product pairs
  L-Tyrosine / Iminoglycine

## Reactions
  L-Tyrosine + S-Adenosyl-L-methionine + Reduced acceptor <=> Iminoglycine + 4-Cresol + 5'-Deoxyadenosine + L-Methionine + Acceptor (R10246)
  5-Amino-6-(1-D-ribitylamino)uracil + L-Tyrosine + S-Adenosyl-L-methionine <=> 5-Amino-5-(4-hydroxybenzyl)-6-(D-ribitylimino)-5,6-dihydrouracil + Iminoglycine + L-Methionine + 5'-Deoxyadenosine (R12161)

## Pathways
  Thiamine metabolism (rn00730)
  Metabolic pathways (rn01100)
  Biosynthesis of cofactors (rn01240)

## Orthologs
  2-iminoacetate synthase [EC:4.1.99.19] (K03150)
  FO synthase [EC:2.5.1.147 4.3.1.32] (K11779)
  5-amino-6-(D-ribitylamino)uracil---L-tyrosine 4-hydroxyphenyl transferase [EC:2.5.1.147] (K11781)
